Organism: Homo sapiens
Source: PhosphoSitePlus regulatory sites

Modified sites with a known effect (22):
- S43 phosphorylation: YRSTMSQsTQTNEFL | function: molecular association, regulation | process: transcription, inhibited | protein binding: p300 (disrupted) | PMID 23589370
- T46 phosphorylation: TMSQSTQtNEFLSPE | process: transcription, induced | note: Induction of LCE1C and ANXA8L1 transcription | PMID 29559659
- S51 phosphorylation: TQTNEFLsPEVFQHI | function: molecular association, regulation | process: apoptosis, altered; transcription, altered; transcription, inhibited | protein binding: p300 (disrupted); PIN1 (induced) | PMID 23589370; 33548094
- S66 phosphorylation: SSTFDALsPSPAIPS | function: protein degradation | process: cell growth, inhibited | note: Anti-clonogenic effects of TGFB require S66,68 phosphorylation. | PMID 23166821; 30301786
- S68 phosphorylation: TFDALSPsPAIPSNT | function: protein degradation | process: cell growth, inhibited | note: Anti-clonogenic effects of TGFB require S66,68 phosphorylation. | PMID 23166821; 30301786
- Y149 phosphorylation: SVTAPSPyAQPSSTF | function: protein stabilization | process: transcription, altered | PMID 19783996
- S160 phosphorylation: SSTFDALsPSPAIPS | function: protein stabilization; intracellular localization | note: nuclear stabilization of phosphorylated p63 in response to paclitaxel, partially relocates to the mitochondria | PMID 23420876
- S162 phosphorylation: TFDALSPsPAIPSNT | function: protein stabilization; intracellular localization | note: nuclear stabilization of phosphorylated p63 in response to paclitaxel, partially relocates to the mitochondria | PMID 23420876
- Y171 phosphorylation: AIPSNTDyPGPHSFD | domain P53 | function: protein stabilization | PMID 19783996
- K232 acetylation: IRAMPVYkKAEHVTE | domain P53 | function: protein stabilization | process: transcription, induced | PMID 25911675
- T281 phosphorylation: QYVEDPItGRQSVLV | domain P53 | process: transcription, induced | note: Induction of LCE1C and ANXA8L1 transcription | PMID 29559659
- Y290 phosphorylation: RQSVLVPyEPPQVGT | domain P53 | function: protein stabilization | PMID 19783996
- S301 phosphorylation: TSIKKRRsPDDELLY | domain P53_tetramer | function: protein degradation | PMID 30301786
- T357 phosphorylation: QHLLQKQtSIQSPSS | function: molecular association, regulation | other binding: DNA (induced) | PMID 34761935
- S358 phosphorylation: HLLQKQTsIQSPSSY | function: molecular association, regulation | other binding: DNA (induced) | PMID 34761935
- S368 phosphorylation: SPSSYGNsSPPLNKM | function: molecular association, regulation | other binding: DNA (induced) | PMID 34761935
- S395 phosphorylation: TSIKKRRsPDDELLY | domain P53_tetramer | process: transcription, induced | PMID 35623662
- S477 phosphorylation: NSMNKLPsVSQLINP | function: protein degradation | note: DLX3-mediated degradation | PMID 19282665
- S479 phosphorylation: MNKLPSVsQLINPQQ | function: activity, induced; protein degradation; molecular association, regulation | process: cell growth, inhibited; apoptosis, induced; transcription, altered | protein binding: NFYA (induced) | other binding: DNA (induced) | PMID 18769144; 20023394
- T491 phosphorylation: PQQRNALtPTTIPDG | function: protein degradation | process: DNA repair, induced; apoptosis, induced; transcription, inhibited | PMID 18769144; 19282665; 21602882
- S560 phosphorylation: LARLGCSsCLDYFTT | domain SAM_2 | function: protein degradation | PMID 18769144
- K676 sumoylation: RNKQQRIkEEGE___ | function: protein degradation | process: transcription, inhibited | PMID 15611636

Protein: TP63 (tumor protein p63)
Protein type: DNA-binding; Transcription factor
UniProt: Q9H3D4
